1-(9Z-octadecenoyl)-2-hexadecanoyl-sn-glycero-3-phosphate (cpd25121) in ModelSEED biochemistry

formula C37H69O8P, charge -2, mass 674.0; SMILES CCCCCCCC/C=C\CCCCCCCC(=O)OC[C@H](COP(=O)([O-])[O-])OC(=O)CCCCCCCCCCCCCCC; InChIKey ZSXHMDPHNCOWSV-QEJMHMKOSA-L

Synonyms: (2R)-3-[(9Z)-octadec-9-enoyloxy]-2-(palmitoyloxy)propyl phosphate; 1-(9Z)-octadecenoyl-2-hexadecanoyl-sn-glycero-3-phosphate; 1-(9Z)-octadecenoyl-2-hexadecanoyl-sn-glycero-3-phosphate(2-); 1-18:1-2-16:0-phosphatidate; 1-18:1-2-16:0-phosphatidic acid; 1-C18:1(omega-9)-2-C16:0-phosphatidate; 18:1-16:0-PA

MetaCyc CPD-8264; ChEBI 74551

Formed in:
- H2O [inside] + ATP [inside] + 1-(9Z-octadecenoyl)-2-hexadecanoyl-sn-glycero-3-phosphate [inside] => ADP [inside] + Phosphate [inside] + H+ [inside] + 1-(9Z-octadecenoyl)-2-hexadecanoyl-sn-glycero-3-phosphate [outside] (rxn18228, EC 3.6.3.1)
- H+ + 1-Acyl-sn-glycerol 3-phosphate + Palmitoyl-ACP <=> ACP + 1-(9Z-octadecenoyl)-2-hexadecanoyl-sn-glycero-3-phosphate (rxn28973, EC 2.3.1.51)
- Palmitoyl-CoA + 1-Acyl-sn-glycerol 3-phosphate <=> CoA + 1-(9Z-octadecenoyl)-2-hexadecanoyl-sn-glycero-3-phosphate (rxn50617)
- ATP + 1-oleoyl-2-palmitoyl-glycerol <=> ADP + H+ + 1-(9Z-octadecenoyl)-2-hexadecanoyl-sn-glycero-3-phosphate (rxn51728)
Consumed in:
- CTP + H+ + 1-(9Z-octadecenoyl)-2-hexadecanoyl-sn-glycero-3-phosphate <=> PPi + CDP-1-18:1(9Z)-2-16:0-glycerol (rxn27745, EC 2.7.7.41)